Organism: Arabidopsis thaliana
Source: AraCyc PMN 17

Steps:
1. glycine + a [protein]-L-cysteine + NAD+ => ADP-5-ethyl-4-methylthiazole-2-carboxylate + nicotinamide + a [protein]-2-aminoprop-2-enoate + 3 H2O + 2 H+ (EC 2.4.2.60)
   enzyme: cysteine-dependent adenosine diphosphate thiazole synthase, encoded by AT4G30720
2. ADP-5-ethyl-4-methylthiazole-2-carboxylate + H2O => AMP + 4-methyl-5-(2-phosphooxyethyl)thiazole + CO2 + H+
   no enzyme is linked to this step in the database

Genes (2): PDE327, THI1

This is the pathway thiazole component of thiamine pyrophosphate biosynthesis III

Identifier: PWY-6909
Pathway class: Thiazole Biosynthesis
Part of: superpathway of thiamine pyrophosphate biosynthesis III (eukaryotes)
Linked pathways: 4-methyl-5-(2-phosphooxyethyl)thiazole -> thiamine pyrophosphate biosynthesis IV (eukaryotes)
References: PMID 16912043, 15326535, 7941734, 22031445, 18652458, 11575719, 17611796, 25348237

Summary:
Supporting evidence for this pathway in Arabidopsis thaliana col: This pathway is on the list of Common Viridiplantae Pathways (CVP) generated for the COMET project, which includes pathways that are thought to be present in all or most Viridiplantae species including algae. All UPP pathways are automatically imported into databases regardless of Pathologic predictions. Summary from MetaCyc: General Background Thiamine diphosphate, also known as vitamin B1, is known to play a fundamental role in energy metabolism. It is an essential cofactor for a variety of enzymes such as transketolase, pyruvate dehydrogenase, pyruvate decarboxylase, and α-ketoglutarate dehydrogenase [PMID 15326535]. Its discovery followed from the original early research on the anti-beriberi factor found in rice bran. Beriberi, a neurological disease, was particularly prevalent in Asia, where the refining of rice resulted in the removal of the thiamine-containing husk. Thiamine is synthesized de novo by microorganisms, plants and some lower eukaryotes (e.g. Plasmodium), but not by higher eukaryotes, which must obtain it through their diet. About This Pathway Thiamine phosphate is formed by the coupling of two moieties, the pyrimidine 4-amino-2-methyl-5-(diphosphooxymethyl)pyrimidine and the thiazole 4-methyl-5-(2-phosphooxyethyl)thiazole, which are produced by two different pathways. This pathway describes the formation of the thiazole moiety in eukaryotes. Genetic studies in Saccharomyces cerevisiae have demonstrated that G3O-154 is the only gene required for thiamin thiazole formation [PMID 7941734]. The donor of the sulfur atom was elusive for a long time. It has been shown that THI4 promotes a very unusual chemical reaction in which it supplies the sulfur through an iron-dependent transfer from an internal cysteine amino acid residue (Cys-205). The reaction converts Cys-205 to 2-aminoprop-2-enoate and renders THI4 inactive. Hence, THI4 represents a single-turnover (suicide) enzyme [PMID 22031445]. Another single-turnover enzyme, 4-amino-2-methyl-5-phosphomethylpyrimidine synthase (THI5), is involved in the pyrimidine moiety formation in Saccharomyces cerevisiae (see 4-amino-2-methyl-5-diphosphomethylpyrimidine biosynthesis II). When expressed in Escherichia coli, the enzyme copurified with its product (adenylated thiazole) and two additional adenylated intermediates that shed light on its complex mechanism [PMID 18652458]. Similarly, in the plant Arabidopsis thaliana the multifunctional protein THI1 is sufficient for thiazole production. While it has been shown that NAD and glycine are substrates for the enzyme, the exact source of sulfur for THI1 is still not known. The THI1 protein localizes to the chloroplasts, suggesting that this part of the pathway occurs in this organelle [PMID 11575719, 18048325, 17174261, 18332905]. However, THI1 can also localize to the mitochondria [PMID 11575719], and the downstream TPK1 and TPK2 enzymes are both cytosolic in Arabidopsis [PMID 17611796], suggesting that intermediates in the vitamin B1 biosynthesis pathway may need to be transported out of organelles for thiamine pyrophosphate synthesis to be completed. The pathway has also been shown to function in halophilic archaea, which possess a homolog of THI4 [PMID 25348237].
